Organism: Homo sapiens

## Subunits
Inhibitor of nuclear factor kappa-B kinase subunit alpha (CHUK, UniProt O15111), EC 2.7.11.10. Acts as part of the IKK complex in the conventional pathway of NF-kappa-B activation and phosphorylates inhibitors of NF-kappa-B thus leading to the dissociation of the inhibitor/NF- kappa-B complex and ultimately the degradation of the inhibitor. As part of the non-canonical pathway of NF-kappa-B activation, the MAP3K14-activated CHUK/IKKA homodimer phosphorylates NFKB2/p100 associated with RelB, inducing its proteolytic processing to NFKB2/p52 and the formation of NF-kappa-B RelB-p52 complexes. Also phosphorylates NCOA3. Phosphorylates 'Ser-10' of histone H3 at NF- kappa-B-regulated promoters during inflammatory responses triggered by cytokines
Estrogen receptor (ESR1, UniProt P03372). Nuclear hormone receptor. The steroid hormones and their receptors are involved in the regulation of eukaryotic gene expression and affect cellular proliferation and differentiation in target tissues. Can activate the transcriptional activity of TFF1
Nuclear receptor coactivator 3 (NCOA3, UniProt Q9Y6Q9), EC 2.3.1.48. Nuclear receptor coactivator that directly binds nuclear receptors and stimulates the transcriptional activities in a hormone-dependent fashion. Plays a central role in creating a multisubunit coactivator complex, which probably acts via remodeling of chromatin. Involved in the coactivation of different nuclear receptors, such as for steroids (GR and ER), retinoids (RARs and RXRs), thyroid hormone (TRs), vitamin D3 (VDR) and prostanoids (PPARs). Displays histone acetyltransferase activity. Also involved in the coactivation of the NF-kappa-B pathway via its interaction with the NFKB1 subunit. Interacts with PSMB9.

Enzyme or complex: IKK-alpha--ER-alpha-AIB1 complex